ZNF14 (Homo sapiens): relations recorded in Comparative Toxicogenomics Database
Pathway Commons computed the links between genes from records about chemicals. Many just mean that two genes share a chemical or a treatment in the cited papers.

ZNF14 has its state changed by AQP7 [PMID 11972053, 32406909]; AQP9 [PMID 11972053, 19341753, 32406909]; AS3MT [PMID 28537708, 32406909]; CTSL [PMID 23968587, 32406909]; GSTO1 [PMID 16930657, 32406909]; PNP [PMID 12928150, 19248796, 32406909]; SLCO1B1 [PMID 16479312, 32406909].
ZNF14 is affected by (-)-epigallocatechin 3-gallate [PMID 22079256]; N(alpha)-methyl-L-tryptophan [PMID 31054353]; Resveratrol [PMID 23557933]; acrylamide [PMID 32763439]; aflatoxin M1 [PMID 30928695]; arsenite(3-) [PMID 32406909]; chloropicrin [PMID 26352163]; copper(II) sulfate [PMID 19549813]; crocidolite asbestos [PMID 29523930]; formaldehyde [PMID 20655997]; iron dichloride [PMID 35984750]; potassium chromate [PMID 22079256]; resorcinol [PMID 22623647]; temozolomide [PMID 31758290]; valproic acid [PMID 28001369].
ZNF14 is in a complex with G3BP1.